Hydrochloric Acid
Mus musculus, Comparative Toxicogenomics Database, MeSH D006851

Hydrochloric Acid results in increased expression of mRNA:
- Cyp2a5, Dpys, Gclc, Gclm, Gls, Gsta3, Gstm1, Nqo1, Slc38a3 (PMID 29618784)
- Il1b, Il6, Tnf (PMID 31900028)
- Slc9a4 (PMID 20484819)

Hydrochloric Acid results in increased expression of protein:
- Cyba, Cybb, Il1b, Il6, Ncf2, Nlrp3, Pycard, Tnf (PMID 31900028)
- Gls, Pck1, Rhbg (PMID 20719974)
- Rhcg (PMID 20462967)

Hydrochloric Acid results in decreased expression of mRNA:
- Slc38a4, Slc38a7, Slc3a2, Slc6a19, Slc7a7, Slc7a9 (PMID 29618784)

Hydrochloric Acid results in increased cleavage of protein:
- Casp1 (PMID 31900028)

Hydrochloric Acid results in increased activity of protein:
- Mpo (PMID 31900028)

Hydrochloric Acid results in increased phosphorylation of protein:
- Rela (PMID 31900028)

Hydrochloric Acid results in decreased activity of protein:
- Sod2 (PMID 31900028)

Interactions in context:
- [NFE2L2 gene mutant form results in increased susceptibility to Hydrochloric Acid] which results in increased expression of CAR3 mRNA (PMID 29618784)
- boldine inhibits the reaction [[Ethanol co-treated with Hydrochloric Acid] results in increased activity of CAT protein] (PMID 32531310)
- [Ethanol co-treated with Hydrochloric Acid] results in increased activity of CAT protein (PMID 32531310)
- NFE2L2 gene mutant form inhibits the reaction [Hydrochloric Acid results in increased expression of CYP2A5 mRNA] (PMID 29618784)
- NFE2L2 gene mutant form inhibits the reaction [Hydrochloric Acid results in increased expression of DPYS mRNA] (PMID 29618784)
- NFE2L2 gene mutant form inhibits the reaction [Hydrochloric Acid results in increased expression of GCLC mRNA] (PMID 29618784)
- NFE2L2 gene mutant form inhibits the reaction [Hydrochloric Acid results in increased expression of GCLM mRNA] (PMID 29618784)
- [Hydrochloric Acid results in decreased expression of GLS protein] which results in increased secretion of Ammonia (PMID 20719974)
- Hydrochloric Acid promotes the reaction [RHBG protein mutant form results in decreased expression of GLUL protein] (PMID 20719974)
- NFE2L2 gene mutant form inhibits the reaction [Hydrochloric Acid results in increased expression of GSTA3 mRNA] (PMID 29618784)
- NFE2L2 gene mutant form inhibits the reaction [Hydrochloric Acid results in increased expression of GSTM1 mRNA] (PMID 29618784)
- [NFE2L2 gene mutant form results in increased susceptibility to Hydrochloric Acid] which results in increased expression of HAVCR1 mRNA (PMID 29618784)
- HSF1 protein affects the susceptibility to Hydrochloric Acid (PMID 17189318)
- [Ethanol co-treated with Hydrochloric Acid] results in increased expression of IL1B protein (PMID 25478868)
- MitoTEMPO inhibits the reaction [Hydrochloric Acid results in increased expression of IL1B mRNA] (PMID 31900028)
- MitoTEMPO inhibits the reaction [Hydrochloric Acid results in increased expression of IL1B protein] (PMID 31900028)
- Thalidomide inhibits the reaction [[Ethanol co-treated with Hydrochloric Acid] results in increased expression of IL1B protein] (PMID 25478868)
- [Ethanol co-treated with Hydrochloric Acid] results in increased expression of IL6 protein (PMID 25478868)
- MitoTEMPO inhibits the reaction [Hydrochloric Acid results in increased expression of IL6 mRNA] (PMID 31900028)
- MitoTEMPO inhibits the reaction [Hydrochloric Acid results in increased expression of IL6 protein] (PMID 31900028)
- Thalidomide inhibits the reaction [[Ethanol co-treated with Hydrochloric Acid] results in increased expression of IL6 protein] (PMID 25478868)
- baicalein inhibits the reaction [[Ethanol co-treated with Hydrochloric Acid] results in increased activity of MPO protein] (PMID 27780710)
- boldine inhibits the reaction [[Ethanol co-treated with Hydrochloric Acid] results in increased activity of MPO protein] (PMID 32531310)
- Carbenoxolone inhibits the reaction [[Ethanol co-treated with Hydrochloric Acid] results in increased activity of MPO protein] (PMID 32531310)
- Carbenoxolone inhibits the reaction [[Ethanol co-treated with Hydrochloric Acid] results in increased expression of MPO protein] (PMID 32006539)
- [Ethanol co-treated with Hydrochloric Acid] results in increased activity of MPO protein (PMID 25478868, 27780710, 32531310)
- [Ethanol co-treated with Hydrochloric Acid] results in increased expression of MPO protein (PMID 32006539)
- [lupeol binds to stearic acid] inhibits the reaction [[Ethanol co-treated with Hydrochloric Acid] results in increased expression of MPO protein] (PMID 32006539)
- Omeprazole inhibits the reaction [[Ethanol co-treated with Hydrochloric Acid] results in increased activity of MPO protein] (PMID 27780710)
- Thalidomide inhibits the reaction [[Ethanol co-treated with Hydrochloric Acid] results in increased activity of MPO protein] (PMID 25478868)
- NFE2L2 gene mutant form inhibits the reaction [Hydrochloric Acid results in decreased expression of SLC38A4 mRNA] (PMID 29618784)
- NFE2L2 gene mutant form inhibits the reaction [Hydrochloric Acid results in decreased expression of SLC3A2 mRNA] (PMID 29618784)
- NFE2L2 gene mutant form inhibits the reaction [Hydrochloric Acid results in decreased expression of SLC7A9 mRNA] (PMID 29618784)
- NFE2L2 gene mutant form inhibits the reaction [Hydrochloric Acid results in increased expression of NQO1 mRNA] (PMID 29618784)
- NFE2L2 gene mutant form inhibits the reaction [Hydrochloric Acid results in increased expression of SLC38A3 mRNA] (PMID 29618784)
- NFE2L2 gene mutant form results in increased susceptibility to Hydrochloric Acid (PMID 29618784)
- [NFE2L2 gene mutant form results in increased susceptibility to Hydrochloric Acid] which results in increased expression of SLC38A1 mRNA (PMID 29618784)
- [NFE2L2 gene mutant form results in increased susceptibility to Hydrochloric Acid] which results in increased expression of SLC9A4 mRNA (PMID 29618784)
- NFE2L2 protein promotes the reaction [Hydrochloric Acid results in increased expression of SLC38A3 mRNA] (PMID 29618784)
- NOS2 protein affects the susceptibility to Hydrochloric Acid (PMID 12646421)
- NOX1 protein affects the susceptibility to Hydrochloric Acid (PMID 21339339)
- PTGS1 results in decreased susceptibility to Hydrochloric Acid (PMID 15236176)
- PTGS1 results in decreased susceptibility to [Hydrochloric Acid co-treated with Aspirin] (PMID 15236176)
- [Aspirin co-treated with Hydrochloric Acid] results in increased expression of PTGS2 mRNA (PMID 15236176)
- [Aspirin co-treated with Hydrochloric Acid] results in increased expression of PTGS2 protein (PMID 15236176)
- [[Aspirin co-treated with Hydrochloric Acid] results in increased expression of PTGS2 protein] which results in increased abundance of Dinoprostone (PMID 15236176)
- MitoTEMPO inhibits the reaction [Hydrochloric Acid results in increased phosphorylation of RELA protein] (PMID 31900028)
- RHBG protein affects the reaction [Hydrochloric Acid results in increased export of Ammonia] (PMID 20719974)
- RHCG protein affects the reaction [Hydrochloric Acid results in increased secretion of Ammonia] (PMID 20462967)
- RHCG protein affects the susceptibility to Hydrochloric Acid (PMID 19321595)
- SERPINE1 protein affects the susceptibility to Hydrochloric Acid (PMID 19060228)
- SLC9A4 protein affects the reaction [Hydrochloric Acid results in increased secretion of Ammonia] (PMID 20484819)
- MitoTEMPO inhibits the reaction [Hydrochloric Acid results in decreased activity of SOD2 protein] (PMID 31900028)
- SSTR2 protein affects the susceptibility to Hydrochloric Acid (PMID 17363388)
- boldine inhibits the reaction [[Ethanol co-treated with Hydrochloric Acid] results in increased expression of TNF protein] (PMID 32531310)
- [Ethanol co-treated with Hydrochloric Acid] results in increased expression of TNF protein (PMID 25478868, 32531310)
- MitoTEMPO inhibits the reaction [Hydrochloric Acid results in increased expression of TNF mRNA] (PMID 31900028)
- MitoTEMPO inhibits the reaction [Hydrochloric Acid results in increased expression of TNF protein] (PMID 31900028)
- Thalidomide inhibits the reaction [[Ethanol co-treated with Hydrochloric Acid] results in increased expression of TNF protein] (PMID 25478868)
- TRPV1 protein affects the susceptibility to Hydrochloric Acid (PMID 15331673, 17627983)

Effects on cell and tissue processes:
- Hydrochloric Acid results in decreased calcium ion homeostasis, in Blood (PMID 29618784)
- Hydrochloric Acid results in decreased calcium ion homeostasis, in Urine (PMID 29618784)
- [Hydrochloric Acid results in decreased calcium ion homeostasis] which results in increased abundance of Calcium, in Blood (PMID 29618784)
- [Hydrochloric Acid results in decreased calcium ion homeostasis] which results in increased abundance of Calcium, in Urine (PMID 29618784)
- Hydrochloric Acid affects cell redox homeostasis, in Lung (PMID 31900028)
- Hydrochloric Acid results in decreased chloride ion homeostasis, in Blood (PMID 29618784)
- Hydrochloric Acid results in decreased chloride ion homeostasis, in Urine (PMID 29618784)
- [Hydrochloric Acid results in decreased chloride ion homeostasis] which results in increased abundance of Chlorides, in Blood (PMID 29618784)
- [Hydrochloric Acid results in decreased chloride ion homeostasis] which results in increased abundance of Chlorides, in Urine (PMID 29618784)
- Hydrochloric Acid results in increased drinking behavior (PMID 29618784)
- baicalein inhibits the reaction [[Ethanol co-treated with Hydrochloric Acid] results in decreased glutathione biosynthetic process], in Gastric Mucosa (PMID 27780710)
- boldine inhibits the reaction [[[Ethanol co-treated with Hydrochloric Acid] affects glutathione biosynthetic process] which results in decreased abundance of Glutathione], in Stomach (PMID 32531310)
- Carbenoxolone inhibits the reaction [[[Ethanol co-treated with Hydrochloric Acid] affects glutathione biosynthetic process] which results in decreased abundance of Glutathione], in Stomach (PMID 32531310)
- [Ethanol co-treated with Hydrochloric Acid] affects glutathione biosynthetic process, in Stomach (PMID 32531310)
- [[Ethanol co-treated with Hydrochloric Acid] affects glutathione biosynthetic process] which results in decreased abundance of Glutathione, in Stomach (PMID 32531310)
- [Ethanol co-treated with Hydrochloric Acid] results in decreased glutathione biosynthetic process, in Gastric Mucosa (PMID 27780710)
- Omeprazole inhibits the reaction [[Ethanol co-treated with Hydrochloric Acid] results in decreased glutathione biosynthetic process], in Gastric Mucosa (PMID 27780710)
- Carbenoxolone inhibits the reaction [[Ethanol co-treated with Hydrochloric Acid] results in increased glutathione metabolic process], in Gastric Mucosa (PMID 32006539)
- Carbenoxolone inhibits the reaction [[[Ethanol co-treated with Hydrochloric Acid] results in increased glutathione metabolic process] which results in decreased abundance of Glutathione], in Gastric Mucosa (PMID 32006539)
- [Ethanol co-treated with Hydrochloric Acid] results in increased glutathione metabolic process, in Gastric Mucosa (PMID 32006539)
- [[Ethanol co-treated with Hydrochloric Acid] results in increased glutathione metabolic process] which results in decreased abundance of Glutathione, in Gastric Mucosa (PMID 32006539)
- [lupeol binds to stearic acid] inhibits the reaction [[Ethanol co-treated with Hydrochloric Acid] results in increased glutathione metabolic process], in Gastric Mucosa (PMID 32006539)
- [lupeol binds to stearic acid] inhibits the reaction [[[Ethanol co-treated with Hydrochloric Acid] results in increased glutathione metabolic process] which results in decreased abundance of Glutathione], in Gastric Mucosa (PMID 32006539)
- boldine inhibits the reaction [[Ethanol co-treated with Hydrochloric Acid] results in increased glutathione transferase activity], in Stomach (PMID 32531310)
- Carbenoxolone inhibits the reaction [[Ethanol co-treated with Hydrochloric Acid] results in increased glutathione transferase activity], in Stomach (PMID 32531310)
- [Ethanol co-treated with Hydrochloric Acid] results in increased glutathione transferase activity, in Stomach (PMID 32531310)
- boldine inhibits the reaction [[[Ethanol co-treated with Hydrochloric Acid] affects lipid catabolic process] which results in increased abundance of Lipid Peroxides], in Stomach, Cell Membrane (PMID 32531310)
- [Ethanol co-treated with Hydrochloric Acid] affects lipid catabolic process, in Stomach, Cell Membrane (PMID 32531310)
- [[Ethanol co-treated with Hydrochloric Acid] affects lipid catabolic process] which results in increased abundance of Lipid Peroxides, in Stomach, Cell Membrane (PMID 32531310)
- Carbenoxolone inhibits the reaction [[Ethanol co-treated with Hydrochloric Acid] results in increased lipid oxidation], in Gastric Mucosa (PMID 32006539)
- Carbenoxolone inhibits the reaction [[[Ethanol co-treated with Hydrochloric Acid] results in increased lipid oxidation] which results in increased abundance of Lipid Peroxides], in Gastric Mucosa (PMID 32006539)
- [Ethanol co-treated with Hydrochloric Acid] results in increased lipid oxidation, in Gastric Mucosa (PMID 25478868, 32006539)
- [[Ethanol co-treated with Hydrochloric Acid] results in increased lipid oxidation] which results in increased abundance of Lipid Peroxides, in Gastric Mucosa (PMID 32006539)
- [lupeol binds to stearic acid] inhibits the reaction [[Ethanol co-treated with Hydrochloric Acid] results in increased lipid oxidation], in Gastric Mucosa (PMID 32006539)
- [lupeol binds to stearic acid] inhibits the reaction [[[Ethanol co-treated with Hydrochloric Acid] results in increased lipid oxidation] which results in increased abundance of Lipid Peroxides], in Gastric Mucosa (PMID 32006539)
- Thalidomide inhibits the reaction [[Ethanol co-treated with Hydrochloric Acid] results in increased lipid oxidation], in Gastric Mucosa (PMID 25478868)
- Hydrochloric Acid results in increased membrane lipid catabolic process, in Lung (PMID 31900028)
- Hydrochloric Acid results in increased negative regulation of eating behavior (PMID 29618784)
- Hydrochloric Acid results in increased neutrophil extravasation, in Lung (PMID 31900028)
- MitoTEMPO inhibits the reaction [Hydrochloric Acid results in increased neutrophil extravasation], in Lung (PMID 31900028)
- Hydrochloric Acid results in decreased phosphate ion homeostasis, in Urine (PMID 29618784)
- [Hydrochloric Acid results in decreased phosphate ion homeostasis] which results in increased abundance of Phosphates, in Urine (PMID 29618784)
- Hydrochloric Acid results in increased pH reduction, in Plasma (PMID 29618784)
- [Ethanol co-treated with Hydrochloric Acid] results in increased positive regulation of nitric oxide biosynthetic process, in Gastric Mucosa (PMID 25478868)
- Thalidomide inhibits the reaction [[Ethanol co-treated with Hydrochloric Acid] results in increased positive regulation of nitric oxide biosynthetic process], in Gastric Mucosa (PMID 25478868)
- Hydrochloric Acid results in increased reactive oxygen species biosynthetic process, in Lung (PMID 31900028)
- MitoTEMPO inhibits the reaction [Hydrochloric Acid results in increased reactive oxygen species biosynthetic process], in Lung (PMID 31900028)
- boldine inhibits the reaction [[Ethanol co-treated with Hydrochloric Acid] results in increased superoxide dismutase activity], in Stomach (PMID 32531310)
- Carbenoxolone inhibits the reaction [[Ethanol co-treated with Hydrochloric Acid] results in increased superoxide dismutase activity], in Stomach (PMID 32531310)
- [Ethanol co-treated with Hydrochloric Acid] results in increased superoxide dismutase activity, in Stomach (PMID 32531310)
